AuxillaryTransportUnit;KCNMB
Organism: Homo sapiens
Source: Almen2009, classes

Members (3):
KCNMB1, KCNMB3, KCNMB4